L-histidine degradation into L-glutamate in Agrobacterium fabrum (strain C58 / ATCC 33970) (Agrobacterium tumefaciens (strain C58))

Class: Amino-acid degradation

Sub-pathway: N-formimidoyl-L-glutamate from L-histidine
Step 1 of 3: Histidine ammonia-lyase, gene hutH (Atu3933), UniProt Q8U8Z7, EC 4.3.1.3
  L-histidine = trans-urocanate + NH4(+) [RHEA:21232]
  Location: Cytoplasm
  Evidence for the pathway: by sequence model
Step 2 of 3: Urocanate hydratase, gene hutU (Atu3931), UniProt Q8U8Z9, EC 4.2.1.49
  4-imidazolone-5-propanoate = trans-urocanate + H2O [RHEA:13101]
  Cofactors: NAD(+)
  Location: Cytoplasm
  Evidence for the pathway: by sequence model
Step 3 of 3: Imidazolonepropionase, gene hutI (Atu3934), UniProt Q8U8Z6, EC 3.5.2.7
  4-imidazolone-5-propanoate + H2O = N-formimidoyl-L-glutamate [RHEA:23660]
  Cofactors: Zn(2+), Fe(3+)
  Location: Cytoplasm
  Function: Catalyzes the hydrolytic cleavage of the carbon-nitrogen bond in imidazolone-5-propanoate to yield N-formimidoyl-L-glutamate. It is the third step in the universal histidine degradation pathway.
  Evidence for the pathway: by sequence model
